Characterised fungal biosynthetic genes: HC-toxin (FunBGCs)

Organism: Bipolaris zeicola SB111

Genes, in cluster order
- HTS1 (AAA33023.2): nonribosomal peptide synthetase HTS1

References: PMID 1281482